# Amino Sugar and Nucleotide Sugar Metabolism (SMP0002331, PW002413)

Organism: Saccharomyces cerevisiae
Category: Metabolite Pathway / Metabolic

## Steps
1. D-Fructose + Adenosine triphosphate => Adenosine diphosphate + β-D-Fructose 6-phosphate; catalysed by hexokinase (EMI2, HXK1, GLK1, NGK1, HXK2); EC 2.7.1.2; in Cytosol
2. L-Glutamine + β-D-Fructose 6-phosphate => L-Glutamic acid + Glucosamine 6-phosphate; catalysed by Glucosamine-6-phosphate synthase (GFA1); EC 2.6.1.16; in Cytosol
3. Acetyl-CoA + Glucosamine 6-phosphate => N-Acetyl-D-Glucosamine 6-Phosphate + Coenzyme A + Hydrogen Ion; catalysed by glucosamine-phosphate N-acetyltransferase (GNA1); EC 2.3.1.4; in Cytosol
4. N-Acetyl-D-Glucosamine 6-Phosphate => N-Acetyl-glucosamine 1-phosphate; catalysed by Phosphoacetylglucosamine mutase (PCM1); EC 5.4.2.3; in Cytosol
5. N-Acetyl-glucosamine 1-phosphate + Hydrogen Ion + Uridine triphosphate => Uridine diphosphate-N-acetylglucosamine + Pyrophosphate; catalysed by UDP-N-acetylglucosamine pyrophosphorylase (QRI1); EC 2.7.7.23
6. Chitin + Uridine diphosphate-N-acetylglucosamine => Chitin + UDP; catalysed by chitin synthase (CHS1, CHS2, CHS3); EC 2.4.1.16; in Cytosol
7. β-D-Fructose 6-phosphate => β-D-Glucose 6-phosphate; catalysed by Glucose-6-phosphate isomerase (PGI1)
8. β-D-Glucose 6-phosphate <=> Glucose 1-phosphate; catalysed by phosphoglucomutase (PGM1, PGM2); in Cytosol
9. Glucose 1-phosphate + Hydrogen Ion + Uridine triphosphate => Uridine diphosphate glucose + UDP; catalysed by uridinephosphoglucose pyrophosphorylase (UGP1); EC 2.7.7.9; in Cytosol
10. Uridine diphosphate glucose => Uridine diphosphategalactose; catalysed by Bifunctional protein GAL10 (GAL10); EC 5.1.3.2,5.1.3.3; in Cytosol
11. Glucose 1-phosphate + Uridine diphosphategalactose <=> Galactose 1-phosphate + Uridine diphosphate glucose; catalysed by Galactose-1-phosphate uridylyltransferase (GAL7); in Cytosol
12. Adenosine triphosphate + β-D-Glucose => Adenosine diphosphate + β-D-Glucose 6-phosphate; catalysed by Putative glucokinase-2 (EMI2); EC 2.7.1.1; in Cytosol
13. D-Mannose + Adenosine triphosphate => Mannose 6-phosphate + Adenosine diphosphate + Hydrogen Ion; catalysed by Fructokinase (HXK1, HXK2); in Cytosol
14. Mannose 6-phosphate => β-D-Fructose 6-phosphate; catalysed by mannose-6-phosphate isomerase (PMI40); EC 5.3.1.8; in Cytosol
15. Mannose 6-phosphate => D-Mannose 1-phosphate; catalysed by phosphomannomutase (SEC53); EC 5.4.2.8; in Cytosol
16. Hydrogen Ion + D-Mannose 1-phosphate + Guanosine triphosphate => Pyrophosphate + Guanosine diphosphate mannose; catalysed by PSA1; EC 2.7.7.13; in Cytosol
17. Adenosine triphosphate + D-Galactose => Adenosine diphosphate + Galactose 1-phosphate + Hydrogen Ion; catalysed by galactokinase (GAL1); EC 2.7.1.6; in Cytosol

## Proteins
Glucose-6-phosphate isomerase (PGI1, P12709); Hexokinase 2 (HXK2, P04807); Hexokinase I (HXK1, P04806); phosphomannomutase (SEC53, P07283); mannose-6-phosphate isomerase (PMI40, P29952); Galactose-1-phosphate uridylyltransferase (GAL7, P08431); Bifunctional protein GAL10 (GAL10, P04397); galactokinase (GAL1, P04385); phosphoglucomutase 2 (PGM2, P37012); phosphoglucomutase 1 (PGM1, P33401); uridinephosphoglucose pyrophosphorylase (UGP1, P32861); glucosamine-phosphate N-acetyltransferase (GNA1, P43577); Glucosamine-6-phosphate synthase (GFA1, P14742); Putative hexokinase YLR446W (NGK1, Q06204); Hexokinase GLK1 (GLK1, P17709); chitin synthase (CHS3, P29465); UDP-N-acetylglucosamine pyrophosphorylase (QRI1, P43123); chitin synthase 1 (CHS1, P08004); chitin synthase 2 (CHS2, P14180); Phosphoacetylglucosamine mutase (PCM1, P38628); Putative glucokinase-2 (EMI2, Q04409); PSA1 (PSA1, P41940)

## Metabolites
Acetyl-CoA; Adenosine diphosphate; Adenosine triphosphate; Chitin; Coenzyme A; D-Fructose; D-Galactose; D-Mannose; D-Mannose 1-phosphate; Galactose 1-phosphate; Glucosamine 6-phosphate; Glucose 1-phosphate; Guanosine diphosphate mannose; Guanosine triphosphate; Hydrogen Ion; L-Glutamic acid; L-Glutamine; Mannose 6-phosphate; N-Acetyl-D-Glucosamine 6-Phosphate; N-Acetyl-glucosamine 1-phosphate; Pyrophosphate; UDP; Uridine diphosphate glucose; Uridine diphosphate-N-acetylglucosamine; Uridine diphosphategalactose; Uridine triphosphate; β-D-Fructose 6-phosphate; β-D-Glucose; β-D-Glucose 6-phosphate

## Description
The metabolism of aminosugars begins with D-fructose being phosphorylated resulting in the release of Beta-D-fructose 6-phosphate. Beta-D-fructose 6-phosphate can react in 3 different paths: 1.-Beta-D-fructose 6-phosphate reacts with glucosamine 6-phosphate synthase resulting in the release of glucosamine 6-phosphate. This compound then reacts with glucosamine phosphate N-acetyltransferase resulting in the releaase of N-acetyl-D-Glucosamine 6-phosphate. This compound then reacts with a phosphoacetylglucosamine mutase resulting in the release of N-acetyl-glucosamine 1-phosphate. The latter compound reacts with a UTP through a UDP-N-acetylglucosamine pyrophosphorylase resulting in the release of UDP-N-acetylglucosamine. This compound is then used to produce chiting 2.-Beta-D-fructose 6-phosphate reacts with a mannose isomerase to release mannose 6-phosphate. The latter compound then reacts with a phosphomutase resulting in the release of mannose 1-phosphate. This in turn reacts with a GTP through a PSA1 resulting in the release of a guanosine diphosphate mannose. 3.-Beta-D-fructose 6-phosphate reacts with a glucose isomerase to release a beta-d-glucose 6 phosphate. This compound reacts wth phosphoglucomutase resulting in the release of glucose 1phosphate. This compound then reacts with a UTP through a uridinephosphoglucose pyrophosphorylase resulting in the release of UDP and a UDP-glucose. UDP-glucose reacts with a bifunctional protein GAL10 resulting in the release of Uridine diphosphategalactose. This compound reacts in a reversible reaction with glucose 1-phosphate through a Galactose 1-phosphate uridylyltransferase resulting in the release of UDP-glucose and galactose 1-phosphate.

## References
PMID 9195935, PMID 3288631, PMID 3053713, PMID 10844699, PMID 21220783, PMID 14555471, PMID 16408321, PMID 8174553, PMID 3072253, PMID 1523890, PMID 1574125, PMID 9169867, PMID 24374639, PMID 9832517, PMID 3908224, PMID 3003701, PMID 7670463, PMID 3905511, PMID 8972578